Air Pollutants (part 30 of 49)
Mus musculus, Comparative Toxicogenomics Database, MeSH D000393

- [Air Pollutants results in increased abundance of Ozone] which results in increased expression of NTN1 mRNA (PMID 27106289)
- [Air Pollutants results in increased abundance of Particulate Matter] which results in decreased expression of NTN1 mRNA (PMID 39180775)
- [Air Pollutants results in increased abundance of [Ozone co-treated with Soot]] which results in decreased expression of NTN4 mRNA (PMID 34911549)
- [Air Pollutants results in increased abundance of Ozone] which results in decreased expression of NTN4 mRNA (PMID 34911549)
- [Air Pollutants results in increased abundance of Particulate Matter] which results in increased expression of NTNG1 mRNA (PMID 39180775)
- [Air Pollutants results in increased abundance of [Ozone co-treated with Soot]] which results in decreased expression of NTNG2 mRNA (PMID 34911549)
- [Air Pollutants results in increased abundance of Ozone] which results in decreased expression of NTNG2 mRNA (PMID 34911549)
- [Air Pollutants results in increased abundance of Particulate Matter] which results in increased expression of NTNG2 mRNA (PMID 32579111)
- [Air Pollutants results in increased abundance of Particulate Matter] which results in decreased expression of NTRK2 mRNA (PMID 34356074)
- [Air Pollutants results in increased abundance of Particulate Matter] which results in decreased expression of NTS mRNA (PMID 29883952)
- [Air Pollutants results in increased abundance of Particulate Matter] which results in increased expression of NUAK1 mRNA (PMID 29883952)
- [Air Pollutants results in increased abundance of [Ozone co-treated with Soot]] which results in increased expression of NUBP2 mRNA (PMID 34911549)
- [Air Pollutants results in increased abundance of [Ozone co-treated with Soot]] which results in increased expression of NUDC mRNA (PMID 34911549)
- [Air Pollutants results in increased abundance of Ozone] which results in increased expression of NUDCD1 mRNA (PMID 34911549)
- [Air Pollutants results in increased abundance of Ozone] which results in decreased expression of NUDCD3 mRNA (PMID 27106289)
- [Air Pollutants results in increased abundance of [Ozone co-treated with Soot]] which results in increased expression of NUDT1 mRNA (PMID 34911549)
- [Air Pollutants results in increased abundance of Ozone] which results in increased expression of NUDT1 mRNA (PMID 34911549)
- [Air Pollutants results in increased abundance of [Ozone co-treated with Soot]] which results in increased expression of NUDT10 mRNA (PMID 34911549)
- [Air Pollutants results in increased abundance of [Ozone co-treated with Soot]] which results in increased expression of NUDT11 mRNA (PMID 34911549)
- [Air Pollutants results in increased abundance of [Ozone co-treated with Soot]] which results in increased expression of NUDT5 mRNA (PMID 34911549)
- [Air Pollutants results in increased abundance of Ozone] which results in increased expression of NUDT5 mRNA (PMID 34911549)
- [Air Pollutants results in increased abundance of Ozone] which results in decreased expression of NUDT7 mRNA (PMID 34911549)
- [Air Pollutants results in increased abundance of [Ozone co-treated with Soot]] which results in increased expression of NUDT8 mRNA (PMID 34911549)
- [Air Pollutants results in increased abundance of [Ozone co-treated with Soot]] which results in increased expression of NUF2 mRNA (PMID 34911549)
- [Air Pollutants results in increased abundance of Ozone] which results in increased expression of NUF2 mRNA (PMID 27106289, 34911549)
- [Air Pollutants results in increased abundance of Particulate Matter] which results in decreased expression of NUF2 mRNA (PMID 36008994)
- [Air Pollutants results in increased abundance of Particulate Matter] which results in increased expression of NUGGC mRNA (PMID 34416640)
- [Air Pollutants results in increased abundance of Particulate Matter] which results in increased expression of NUMA1 mRNA (PMID 32579111)
- [Air Pollutants results in increased abundance of [Ozone co-treated with Soot]] which results in decreased expression of NUMB mRNA (PMID 34911549)
- [Air Pollutants results in increased abundance of Particulate Matter] which results in increased expression of NUMBL mRNA (PMID 32579111)
- [Air Pollutants results in increased abundance of Ozone] which results in increased expression of NUP155 mRNA (PMID 34911549)
- [Air Pollutants results in increased abundance of Particulate Matter] which results in increased expression of NUP188 mRNA (PMID 32579111)
- [Air Pollutants results in increased abundance of Particulate Matter] which results in increased expression of NUP210 mRNA (PMID 32579111)
- [Air Pollutants results in increased abundance of [Ozone co-treated with Soot]] which results in increased expression of NUP37 mRNA (PMID 34911549)
- [Air Pollutants results in increased abundance of [Ozone co-treated with Soot]] which results in increased expression of NUP43 mRNA (PMID 34911549)
- [Air Pollutants results in increased abundance of Ozone] which results in increased expression of NUP43 mRNA (PMID 34911549)
- [Air Pollutants results in increased abundance of [Ozone co-treated with Soot]] which results in increased expression of NUP93 mRNA (PMID 34911549)
- [Air Pollutants results in increased abundance of Ozone] which results in decreased expression of NUPR1 mRNA (PMID 34911549)
- [Air Pollutants results in increased abundance of [Ozone co-treated with Soot]] which results in increased expression of NUSAP1 mRNA (PMID 34911549)
- [Air Pollutants results in increased abundance of Ozone] which results in increased expression of NUSAP1 mRNA (PMID 27106289, 34911549)
- [Air Pollutants results in increased abundance of Particulate Matter] which results in decreased expression of NUSAP1 mRNA (PMID 36008994)
- [Air Pollutants results in increased abundance of [Ozone co-treated with Soot]] which results in increased expression of NUTF2 mRNA (PMID 34911549)
- [Air Pollutants results in increased abundance of Ozone] which results in increased expression of NUTF2 mRNA (PMID 34911549)
- [Air Pollutants results in increased abundance of Particulate Matter] which results in increased expression of NVL mRNA (PMID 32579111)
- [Air Pollutants results in increased abundance of Ozone] which results in increased expression of NXF2 mRNA (PMID 27106289)
- [Air Pollutants results in increased abundance of Particulate Matter] which results in increased expression of NXF7 mRNA (PMID 29883952)
- [Air Pollutants results in increased abundance of Ozone] which results in decreased expression of NXNL2 mRNA (PMID 27106289)
- [Air Pollutants results in increased abundance of [Ozone co-treated with Soot]] which results in decreased expression of NXPE2 mRNA (PMID 34911549)
- [Air Pollutants results in increased abundance of [Ozone co-treated with Soot]] which results in decreased expression of NXPE3 mRNA (PMID 34911549)
- [Air Pollutants results in increased abundance of Ozone] which results in decreased expression of NXPE3 mRNA (PMID 34911549)
- [Air Pollutants results in increased abundance of [Ozone co-treated with Soot]] which results in decreased expression of NXPH3 mRNA (PMID 34911549)
- [Air Pollutants results in increased abundance of Ozone] which results in decreased expression of NXPH3 mRNA (PMID 34911549)
- [Air Pollutants results in increased abundance of [Ozone co-treated with Soot]] which results in decreased expression of NYNRIN mRNA (PMID 34911549)
- [Air Pollutants results in increased abundance of [Ozone co-treated with Soot]] which results in decreased expression of NYX mRNA (PMID 34911549)
- [Air Pollutants results in increased abundance of Ozone] which results in decreased expression of NYX mRNA (PMID 34911549)
- [Air Pollutants results in increased abundance of [Ozone co-treated with Soot]] which results in decreased expression of OAS1A mRNA (PMID 34911549)
- [Air Pollutants results in increased abundance of Ozone] which results in decreased expression of OAS1A mRNA (PMID 34911549)
- [Air Pollutants results in increased abundance of Particulate Matter] which results in increased expression of OAS1A mRNA (PMID 34356074)
- [Air Pollutants results in increased abundance of Particulate Matter] which results in increased expression of OAS1B mRNA (PMID 36008994)
- [Air Pollutants results in increased abundance of Particulate Matter] which results in increased expression of OAS1F mRNA (PMID 32846909)
- [Air Pollutants results in increased abundance of [Ozone co-treated with Soot]] which results in decreased expression of OAS2 mRNA (PMID 34911549)
- [Air Pollutants results in increased abundance of Ozone] which results in decreased expression of OAS2 mRNA (PMID 34911549)
- [Air Pollutants results in increased abundance of Particulate Matter] which results in increased expression of OAS2 mRNA (PMID 34356074)
- [Air Pollutants results in increased abundance of [Ozone co-treated with Soot]] which results in decreased expression of OAS3 mRNA (PMID 34911549)
- [Air Pollutants results in increased abundance of Particulate Matter] which results in increased expression of OAS3 mRNA (PMID 34356074)
- [Air Pollutants results in increased abundance of Soot] which results in increased expression of OAS3 mRNA (PMID 34911549)
- [Air Pollutants results in increased abundance of Particulate Matter] which results in increased expression of OASL1 mRNA (PMID 36008994)
- [Air Pollutants results in increased abundance of [Ozone co-treated with Soot]] which results in decreased expression of OASL2 mRNA (PMID 34911549)
- [Air Pollutants results in increased abundance of Particulate Matter] which results in decreased expression of OAT mRNA (PMID 29883952)
- [Air Pollutants results in increased abundance of Particulate Matter] which results in increased expression of OAT mRNA (PMID 32579111)
- [Air Pollutants results in increased abundance of Ozone] which results in increased expression of OBOX5 mRNA (PMID 27106289)
- [Air Pollutants results in increased abundance of Particulate Matter] which results in increased expression of OBSL1 mRNA (PMID 32579111)
- [Air Pollutants results in increased abundance of Particulate Matter] which results in decreased expression of OCLN protein (PMID 39979029)
- [Air Pollutants results in increased abundance of Ozone] which results in increased expression of OCM mRNA (PMID 34911549)
- [Air Pollutants results in increased abundance of [Ozone co-treated with Soot]] which results in decreased expression of ODAD2 mRNA (PMID 34911549)
- [Air Pollutants results in increased abundance of [Ozone co-treated with Soot]] which results in increased expression of ODAD3 mRNA (PMID 34911549)
- [Air Pollutants results in increased abundance of [Ozone co-treated with Soot]] which results in increased expression of ODAD4 mRNA (PMID 34911549)
- [Air Pollutants results in increased abundance of [Ozone co-treated with Soot]] which results in increased expression of ODF2L mRNA (PMID 34911549)
- [Air Pollutants results in increased abundance of Particulate Matter] which results in increased expression of OGDH mRNA (PMID 32579111)
- [Air Pollutants results in increased abundance of Ozone] which results in increased expression of OGFRL1 mRNA (PMID 27106289)
- [Air Pollutants results in increased abundance of [Ozone co-treated with Soot]] which results in decreased expression of OGN mRNA (PMID 34911549)
- [Air Pollutants results in increased abundance of Ozone] which results in decreased expression of OGN mRNA (PMID 34911549)
- [Air Pollutants results in increased abundance of Particulate Matter] which results in increased expression of OGN mRNA (PMID 32579111)
- [Air Pollutants results in increased abundance of [Ozone co-treated with Soot]] which results in decreased expression of OGT mRNA (PMID 34911549)
- [Air Pollutants results in increased abundance of Particulate Matter] which results in decreased expression of OGT mRNA (PMID 29883952)
- [Air Pollutants results in increased abundance of [Ozone co-treated with Soot]] which results in increased expression of OIP5 mRNA (PMID 34911549)
- [Air Pollutants results in increased abundance of Ozone] which results in increased expression of OIP5 mRNA (PMID 27106289, 34911549)
- [Air Pollutants results in increased abundance of [Ozone co-treated with Soot]] which results in increased expression of OLA1 mRNA (PMID 34911549)
- [Air Pollutants results in increased abundance of Ozone] which results in increased expression of OLA1 mRNA (PMID 34911549)
- [Air Pollutants results in increased abundance of Ozone] which results in decreased expression of OLFM1 mRNA (PMID 34911549)
- [Air Pollutants results in increased abundance of [Ozone co-treated with Soot]] which results in decreased expression of OLFML1 mRNA (PMID 34911549)
- [Air Pollutants results in increased abundance of Particulate Matter] which results in increased expression of OLFML1 mRNA (PMID 32579111)
- [Air Pollutants results in increased abundance of Ozone] which results in decreased expression of OLFML2A mRNA (PMID 27106289)
- [Air Pollutants results in increased abundance of [Ozone co-treated with Soot]] which results in increased expression of OLFML2B mRNA (PMID 34911549)
- [Air Pollutants results in increased abundance of Particulate Matter] which results in increased expression of OLFML3 mRNA (PMID 32579111)
- [Air Pollutants results in increased abundance of Ozone] which results in decreased expression of OLFR426 mRNA (PMID 27106289)
- [Air Pollutants results in increased abundance of Ozone] which results in decreased expression of OLFR555 mRNA (PMID 27106289)
- [Air Pollutants results in increased abundance of Ozone] which results in decreased expression of OLFR605 mRNA (PMID 27106289)
- [Air Pollutants results in increased abundance of Ozone] which results in decreased expression of OLFR622 mRNA (PMID 27106289)
- [Air Pollutants results in increased abundance of Ozone] which results in decreased expression of OLFR642 mRNA (PMID 27106289)
- [Air Pollutants results in increased abundance of Ozone] which results in decreased expression of OLFR649 mRNA (PMID 27106289)
- [Air Pollutants results in increased abundance of Ozone] which results in decreased expression of OLFR67 mRNA (PMID 27106289)
- [Air Pollutants results in increased abundance of [Ozone co-treated with Soot]] which results in increased expression of OLR1 mRNA (PMID 34911549)
- [Air Pollutants results in increased abundance of Ozone] which results in increased expression of OLR1 mRNA (PMID 34911549)
- [Air Pollutants results in increased abundance of Particulate Matter] which results in increased expression of OLR1 mRNA (PMID 30682754, 36008994)
- [Air Pollutants results in increased abundance of Soot] which results in increased expression of OLR1 mRNA (PMID 34911549)
- [Air Pollutants results in increased abundance of Ozone] which results in decreased expression of OMD mRNA (PMID 27106289)
- [Air Pollutants results in increased abundance of Ozone] which results in decreased expression of ONECUT1 mRNA (PMID 27106289)
- [Air Pollutants results in increased abundance of [Ozone co-treated with Soot]] which results in increased expression of OOEP mRNA (PMID 34911549)
- [Air Pollutants results in increased abundance of Ozone] which results in increased expression of OOEP mRNA (PMID 34911549)
- [Air Pollutants results in increased abundance of Particulate Matter] which results in decreased expression of OPA1 protein (PMID 33780121)
- [Air Pollutants results in increased abundance of Particulate Matter] which results in increased expression of OPALIN mRNA (PMID 32579111)
- [Air Pollutants results in increased abundance of [Ozone co-treated with Soot]] which results in increased expression of OPHN1 mRNA (PMID 34911549)
- [Air Pollutants results in increased abundance of Particulate Matter] which results in increased expression of OPN1MW mRNA (PMID 29883952)
- [Air Pollutants results in increased abundance of Particulate Matter] which results in decreased expression of OR10AC1 mRNA (PMID 29883952)
- [Air Pollutants results in increased abundance of Particulate Matter] which results in increased expression of OR10D5J mRNA (PMID 29883952)
- [Air Pollutants results in increased abundance of Particulate Matter] which results in decreased expression of OR11N2 mRNA (PMID 29883952)
- [Air Pollutants results in increased abundance of Particulate Matter] which results in increased expression of OR12K5 mRNA (PMID 29883952)
- [Air Pollutants results in increased abundance of Particulate Matter] which results in increased expression of OR1F19 mRNA (PMID 29883952)
- [Air Pollutants results in increased abundance of Ozone] which results in increased expression of OR2AG2B mRNA (PMID 27106289)
- [Air Pollutants results in increased abundance of Particulate Matter] which results in increased expression of OR2AH1 mRNA (PMID 29883952)
- [Air Pollutants results in increased abundance of Particulate Matter] which results in increased expression of OR2G7 mRNA (PMID 29883952)
- [Air Pollutants results in increased abundance of Particulate Matter] which results in increased expression of OR2N1 mRNA (PMID 29883952)
- [Air Pollutants results in increased abundance of Particulate Matter] which results in decreased expression of OR2Y1F mRNA (PMID 29883952)
- [Air Pollutants results in increased abundance of Particulate Matter] which results in increased expression of OR2Y6 mRNA (PMID 29883952)
- [Air Pollutants results in increased abundance of Particulate Matter] which results in increased expression of OR3A10 mRNA (PMID 29883952)
- [Air Pollutants results in increased abundance of Ozone] which results in decreased expression of OR4K39 mRNA (PMID 27106289)
- [Air Pollutants results in increased abundance of Particulate Matter] which results in decreased expression of OR4K5 mRNA (PMID 29883952)
- [Air Pollutants results in increased abundance of Particulate Matter] which results in decreased expression of OR4N5 mRNA (PMID 29883952)
- [Air Pollutants results in increased abundance of Particulate Matter] which results in increased expression of OR4P19 mRNA (PMID 29883952)
- [Air Pollutants results in increased abundance of Particulate Matter] which results in decreased expression of OR4P21 mRNA (PMID 29883952)
- [Air Pollutants results in increased abundance of Particulate Matter] which results in decreased expression of OR51K2 mRNA (PMID 29883952)
- [Air Pollutants results in increased abundance of Particulate Matter] which results in decreased expression of OR52B4I mRNA (PMID 29883952)
- [Air Pollutants results in increased abundance of Particulate Matter] which results in increased expression of OR52N2B mRNA (PMID 29883952)
- [Air Pollutants results in increased abundance of Particulate Matter] which results in increased expression of OR5B95 mRNA (PMID 29883952)
- [Air Pollutants results in increased abundance of Particulate Matter] which results in increased expression of OR5B98 mRNA (PMID 29883952)
- [Air Pollutants results in increased abundance of Particulate Matter] which results in decreased expression of OR5V1 mRNA (PMID 36008994)
- [Air Pollutants results in increased abundance of Particulate Matter] which results in decreased expression of OR5V1B mRNA (PMID 36008994)
- [Air Pollutants results in increased abundance of Particulate Matter] which results in increased expression of OR7A35 mRNA (PMID 29883952)
- [Air Pollutants results in increased abundance of Particulate Matter] which results in increased expression of OR7G17 mRNA (PMID 29883952)
- [Air Pollutants results in increased abundance of Ozone] which results in decreased expression of OR7G32 mRNA (PMID 27106289)
- [Air Pollutants results in increased abundance of Particulate Matter] which results in increased expression of OR8B1D mRNA (PMID 29883952)
- [Air Pollutants results in increased abundance of Particulate Matter] which results in decreased expression of OR8G34 mRNA (PMID 29883952)
- [Air Pollutants results in increased abundance of Particulate Matter] which results in increased expression of OR8G4 mRNA (PMID 29883952)
- [Air Pollutants results in increased abundance of Particulate Matter] which results in decreased expression of OR8J3C mRNA (PMID 29883952)
- [Air Pollutants results in increased abundance of [Ozone co-treated with Soot]] which results in increased expression of ORC1 mRNA (PMID 34911549)
- [Air Pollutants results in increased abundance of Ozone] which results in increased expression of ORC1 mRNA (PMID 34911549)
- [Air Pollutants results in increased abundance of [Ozone co-treated with Soot]] which results in increased expression of ORC6 mRNA (PMID 34911549)
- [Air Pollutants results in increased abundance of [Ozone co-treated with Soot]] which results in increased expression of ORM1 mRNA (PMID 34911549)
- [Air Pollutants results in increased abundance of [Ozone co-treated with Soot]] which results in increased expression of ORM2 mRNA (PMID 34911549)
- [Air Pollutants results in increased abundance of Ozone] which results in increased expression of ORM2 mRNA (PMID 27106289)
- [Air Pollutants results in increased abundance of Particulate Matter] which results in decreased expression of ORM2 mRNA (PMID 32780721)
- [Air Pollutants results in increased abundance of Particulate Matter] which results in increased expression of OSBP2 mRNA (PMID 32579111, 36008994)
- [Air Pollutants results in increased abundance of Particulate Matter] which results in increased expression of OSBPL10 mRNA (PMID 32579111)
- [Air Pollutants results in increased abundance of Ozone] which results in increased expression of OSBPL3 mRNA (PMID 34911549)
- [Air Pollutants results in increased abundance of Particulate Matter] which results in increased expression of OSBPL7 mRNA (PMID 32579111)
- [Air Pollutants results in increased abundance of [Ozone co-treated with Soot]] which results in increased expression of OSCP1 mRNA (PMID 34911549)
- [Air Pollutants results in increased abundance of [Ozone co-treated with Soot]] which results in increased expression of OSGIN1 mRNA (PMID 34911549)
- [Air Pollutants results in increased abundance of Particulate Matter] which results in increased expression of OSGIN2 mRNA (PMID 36008994)
- [Air Pollutants results in increased abundance of Particulate Matter] which results in increased expression of OSM mRNA (PMID 36008994)
- [Air Pollutants results in increased abundance of [Ozone co-treated with Soot]] which results in increased expression of OSMR mRNA (PMID 34911549)
- [Air Pollutants results in increased abundance of Ozone] which results in increased expression of OSMR mRNA (PMID 34911549)
- [Air Pollutants results in increased abundance of [Ozone co-treated with Soot]] which results in decreased expression of OSTF1 mRNA (PMID 34911549)
- [Air Pollutants results in increased abundance of Ozone] which results in decreased expression of OSTF1 mRNA (PMID 34911549)
- [Air Pollutants results in increased abundance of Ozone] which results in decreased expression of OTOA mRNA (PMID 27106289)
- [Air Pollutants results in increased abundance of Particulate Matter] which results in increased expression of OTOF mRNA (PMID 32579111)
- [Air Pollutants results in increased abundance of [Ozone co-treated with Soot]] which results in decreased expression of OTOP1 mRNA (PMID 34911549)
- [Air Pollutants results in increased abundance of Ozone] which results in decreased expression of OTOP1 mRNA (PMID 34911549)
- [Air Pollutants results in increased abundance of Particulate Matter] which results in increased expression of OTUD7A mRNA (PMID 32579111)
- [Air Pollutants results in increased abundance of Particulate Matter] which results in decreased expression of OXCT1 mRNA (PMID 29883952)
- [Air Pollutants results in increased abundance of Particulate Matter] which results in increased expression of P2RX2 mRNA (PMID 29883952)
- [Air Pollutants results in increased abundance of [Ozone co-treated with Soot]] which results in decreased expression of P2RX6 mRNA (PMID 34911549)
- [Air Pollutants results in increased abundance of Ozone] which results in decreased expression of P2RX6 mRNA (PMID 27106289, 34911549)
- [Air Pollutants results in increased abundance of [Ozone co-treated with Soot]] which results in decreased expression of P2RX7 mRNA (PMID 34911549)
- [Air Pollutants results in increased abundance of Particulate Matter] which results in decreased expression of P2RX7 mRNA (PMID 29883952)
- [Air Pollutants results in increased abundance of [Ozone co-treated with Soot]] which results in increased expression of P2RY1 mRNA (PMID 34911549)
- [Air Pollutants results in increased abundance of Particulate Matter] which results in decreased expression of P2RY1 mRNA (PMID 34416640)
- [Air Pollutants results in increased abundance of [Ozone co-treated with Soot]] which results in decreased expression of P2RY10 mRNA (PMID 34911549)
- [Air Pollutants results in increased abundance of Ozone] which results in decreased expression of P2RY10 mRNA (PMID 34911549)
- [Air Pollutants results in increased abundance of [Ozone co-treated with Soot]] which results in increased expression of P2RY13 mRNA (PMID 34911549)
- [Air Pollutants results in increased abundance of Ozone] which results in increased expression of P2RY13 mRNA (PMID 27106289, 34911549)
- [Air Pollutants results in increased abundance of Particulate Matter] which results in increased expression of P3H2 mRNA (PMID 36008994)
- [Air Pollutants results in increased abundance of Particulate Matter] which results in decreased expression of P4HA1 mRNA (PMID 32780721)
- [Air Pollutants results in increased abundance of [Ozone co-treated with Soot]] which results in increased expression of P4HA3 mRNA (PMID 34911549)
- [Air Pollutants results in increased abundance of Ozone] which results in increased expression of P4HA3 mRNA (PMID 34911549)
- [Air Pollutants results in increased abundance of [Ozone co-treated with Soot]] which results in increased expression of P4HB mRNA (PMID 34911549)
- [Air Pollutants results in increased abundance of [Ozone co-treated with Soot]] which results in decreased expression of P4HTM mRNA (PMID 34911549)
- [Air Pollutants results in increased abundance of Ozone] which results in decreased expression of P4HTM mRNA (PMID 34911549)
- [Air Pollutants results in increased abundance of [Ozone co-treated with Soot]] which results in increased expression of PA2G4 mRNA (PMID 34911549)
- [Air Pollutants results in increased abundance of Ozone] which results in increased expression of PABIR2 mRNA (PMID 34911549)
- [Air Pollutants results in increased abundance of [Ozone co-treated with Soot]] which results in decreased expression of PACS1 mRNA (PMID 34911549)
- [Air Pollutants results in increased abundance of Particulate Matter] which results in increased expression of PACS1 mRNA (PMID 32579111)
- [Air Pollutants results in increased abundance of Particulate Matter] which results in decreased expression of PACS2 mRNA (PMID 29883952)
- [Air Pollutants results in increased abundance of Particulate Matter] which results in increased expression of PACSIN1 mRNA (PMID 32579111)
- [Air Pollutants results in increased abundance of Particulate Matter] which results in decreased expression of PACSIN3 mRNA (PMID 29883952)
- [Air Pollutants results in increased abundance of [Ozone co-treated with Soot]] which results in decreased expression of PADI4 mRNA (PMID 34911549)
- [Air Pollutants results in increased abundance of Soot] which results in increased expression of PADI4 mRNA (PMID 34911549)
- [Air Pollutants results in increased abundance of [Ozone co-treated with Soot]] which results in increased expression of PAFAH1B3 mRNA (PMID 34911549)
- [Air Pollutants results in increased abundance of [Ozone co-treated with Soot]] which results in decreased expression of PAG1 mRNA (PMID 34911549)
- [Air Pollutants results in increased abundance of Ozone] which results in decreased expression of PAG1 mRNA (PMID 27106289)
- [Air Pollutants results in increased abundance of Ozone] which results in increased expression of PAG1 mRNA (PMID 27106289)
- [Air Pollutants results in increased abundance of Particulate Matter] which results in increased expression of PAG1 mRNA (PMID 29883952)
- [Air Pollutants results in increased abundance of [Ozone co-treated with Soot]] which results in decreased expression of PAGR1A mRNA (PMID 34911549)
- [Air Pollutants results in increased abundance of Particulate Matter] which results in increased expression of PAICS mRNA (PMID 32579111)
- [Air Pollutants results in increased abundance of Particulate Matter] which results in increased expression of PAIP1 mRNA (PMID 32579111)
- [Air Pollutants results in increased abundance of Particulate Matter] which results in increased expression of PAIP2 mRNA (PMID 32579111)
- [Air Pollutants results in increased abundance of [Ozone co-treated with Soot]] which results in increased expression of PAK6 mRNA (PMID 34911549)
- [Air Pollutants results in increased abundance of Ozone] which results in increased expression of PAK6 mRNA (PMID 34911549)
- [Air Pollutants results in increased abundance of Particulate Matter] which results in increased expression of PAK6 mRNA (PMID 32579111)
- [Air Pollutants results in increased abundance of [Ozone co-treated with Soot]] which results in decreased expression of PALM mRNA (PMID 34911549)
- [Air Pollutants results in increased abundance of [Ozone co-treated with Soot]] which results in increased expression of PALS2 mRNA (PMID 34911549)
- [Air Pollutants results in increased abundance of [Ozone co-treated with Soot]] which results in decreased expression of PAMR1 mRNA (PMID 34911549)
